Klrk1 (MGI:MGI:1196250)
Organism: Mus musculus
Type: Gene Ontology causal activity model

Annotated activities:
- Klrk1 has MHC class I protein binding; input H60b [physical interaction: PMID 18209064]
- Klrk1 has MHC class Ib receptor activity [mutant phenotype: PMID 12645935]
- Klrk1 has identical protein binding; input Klrk1 [physical interaction: PMID 11567106]
- Klrk1 acts causally upstream of or within positive regulation of natural killer cell mediated cytotoxicity [mutant phenotype: PMID 12645935]
- Klrk1 acts causally upstream of or within cellular response to lipopolysaccharide [direct assay: PMID 14764662]
- Klrk1 acts causally upstream of or within defense response to Gram-positive bacterium [direct assay: PMID 14764662]
- Klrk1 acts causally upstream of or within natural killer cell activation [physical interaction: PMID 18209064]
- Klrk1 acts causally upstream of or within stimulatory C-type lectin receptor signaling pathway [mutant phenotype: PMID 12645935]
- Klrk1 acts causally upstream of or within positive regulation of nitric oxide biosynthetic process [direct assay: PMID 12645935]
- Klrk1 acts causally upstream of or within positive regulation of type II interferon production [direct assay: PMID 12645935]
- Klrk1 has protein binding; input Hcst [physical interaction: PMID 12426565]
- Klrk1 has protein binding; input Ulbp1 [physical interaction: PMID 12645935]
- Klrk1 has protein binding; input H60a [physical interaction: PMID 12645935]
- Klrk1 has protein binding; input Raet1b [physical interaction: PMID 12645935]
- Klrk1 has protein binding; input Tyrobp [physical interaction: PMID 12426565]
- Klrk1 has protein binding; input Raet1e [physical interaction: PMID 11567106]
Other statements:
- Klrk1 (located in cell surface (part of T cell)) [direct assay: PMID 11567106]
- Klrk1 (located in cell surface) [direct assay: PMID 12426565]
- Klrk1 (located in external side of plasma membrane (part of T cell)) [direct assay: PMID 16973387]
- Klrk1 (located in external side of plasma membrane (part of macrophage)) [direct assay: PMID 14764662]
- Klrk1 (located in external side of plasma membrane) [direct assay: PMID 12645935]